Relations of Homo sapiens DLG4 in Comparative Toxicogenomics Database, through Pathway Commons
This database curates links between chemicals and genes. Its gene-to-gene pairs are inferred by rule, often only because both genes are linked to the same chemical, so the cited papers may not show a direct effect.

DLG4 has its expression controlled by APP; BDNF [PMID 33713149]; GDNF [PMID 33713149]; INS [PMID 28628672]; NOG [PMID 27188386]; NTF3 [PMID 16996685]; PON1 [PMID 21673326]; PSEN1; TGFB3 [PMID 33713149]; TP53 [PMID 19946333].
DLG4 is affected by 17beta-estradiol [PMID 31614463]; 2-(2-amino-3-methoxyphenyl)chromen-4-one [PMID 30130557]; 2-methylcholine [PMID 21179406]; 3',5'-cyclic AMP [PMID 33713149]; 3-isobutyl-1-methyl-7H-xanthine [PMID 28628672]; 4,4'-sulfonyldiphenol [PMID 28628672]; 5-aza-2'-deoxycytidine [PMID 27624276]; CGP 52608 [PMID 28238834]; Delta(9)-tetrahydrocannabinol [PMID 27567873]; FR900359 [PMID 37730182]; L-ascorbic acid [PMID 33713149]; N-acetyl-L-cysteine [PMID 27624276, 28153600]; N-methyl-4-phenylpyridinium [PMID 24810058, 28801915]; S-Adenosyl-L-methionine [PMID 27624276]; Silver [PMID 25447321, 27593553]; all-trans-retinoic acid [PMID 16996685, 33167477]; amiodarone [PMID 19774075]; aristolochic acid A [PMID 33212167]; atrazine [PMID 22378314]; benzo[a]pyrene [PMID 27901495, 32234424]; bisphenol A [PMID 28628672, 29275510, 30953815, 36803626]; cadmium atom [PMID 35301059]; cannabidiol [PMID 27567873]; cisplatin [PMID 27392435]; dexamethasone [PMID 28628672].
DLG4 is affected by disodium selenite [PMID 18175754]; dorsomorphin [PMID 27188386]; doxorubicin [PMID 29803840]; glutathione [PMID 27624276, 28153600]; indometacin [PMID 28628672]; iron dichloride [PMID 35984750]; ivermectin [PMID 32959892]; niclosamide [PMID 36318118]; sodium fluoride [PMID 30130557, 30273629]; sunitinib [PMID 31533062]; tebufenpyrad [PMID 33512557]; thapsigargin [PMID 22378314]; tunicamycin [PMID 22378314]; valproic acid [PMID 23179753, 26272509, 27188386]; vorinostat [PMID 27188386].
DLG4 is in a complex with RORA.